Pathway figure: TEC and MAPK Kinase Signalling Pathways in T helper (TH) cell Development, TH2 Differentiation and Allergic Asthma
Paper: TEC and MAPK Kinase Signalling Pathways in T helper (TH) cell Development, TH2 Differentiation and Allergic Asthma. Yashaswini Kannan, et al. J Clin Cell Immunol. ;Suppl 12:11-11. PMC3792371, Figure 1
Possible Homo sapiens genes, matched automatically to the figure's text: IL4, DLD, ITK, FYN, LCK, ZAP70, IFNG, TH

Caption: Following TCR engagement protein tyrosine kinases (PTKs) such as Lck, phosphorylate the tyrosine residues in the ITAMs in the cytoplasmic tails of CD3ζζ, which serve as docking sites for the Src homology 2 (SH2) domain containing tyrosine kinase ZAP-70. ZAP-70 phosphorylates adaptor proteins, including LAT and SLP-76, activating PI3-kinase pathway, Ras-MAPK pathways and Ca2+-mediated signalling. In the appropriate cytokine environment (red cytokines), CD4+ T cells differentiate into reversible TH1, TH2, TH9, TH17 and Treg cells and secrete a suite of characteristic cytokines (blue, bold cytokines).
